Pathway figure: Targeting angiogenesis in myocardial infarction: Novel therapeutics (Review)
Paper: Targeting angiogenesis in myocardial infarction: Novel therapeutics (Review). Jiejie Li, et al. Exp Ther Med. 2022 Jan;23(1):64. PMC8649855, F1
Candidate Homo sapiens genes, from OCR of the figure and alias matching: PDGFA, PDGFB, PDGFC, PDGFD, HIF1A, EPAS1, HIF3A, ARNT, ARNT2, BMAL1, VEGFA, VEGFB, VEGFC, VEGFD, PGF, FGF1, FGF2, FGF3, FGF4, FGF5, FGF6, FGF7, FGF8, FGF9, FGF10, FGF11, FGF12, FGF13, FGF14, FGF16, FGF17, FGF18, FGF19, FGF20, FGF21, FGF22, FGF23, HGF, IL6, SOS1, KAT5, METTL8, ITFG1, TIPRL, KDR, NOTCH1, NOTCH2, NOTCH3, NOTCH4

Caption: Hypoxia stimulation can produce a variety of pro-angiogenic factors. Among them, VEGF can bind to VEGFR2 of endothelial cells via the Notch signaling pathway to downregulate VEGFR2 and secrete sVEGFR1. Moreover, endothelial cells preferentially transform into Tip cells and combine with Stalk cells to form endothelial cells sprouting process. sVEGFR1, soluble VEGFR1; HIF, hypoxia-inducible factor; FGF, fibroblast growth factor receptors; HGF, hepatocyte growth factor.
